# 3-Amino-4,7-dihydroxy-8-chlorocoumarin + 3-Dimethylallyl-4-hydroxybenzoate <=> Chlorobiocic acid
KEGG reaction R06776

## Equation
3-Amino-4,7-dihydroxy-8-chlorocoumarin + 3-Dimethylallyl-4-hydroxybenzoate <=> Chlorobiocic acid

## Compounds
* 3-Dimethylallyl-4-hydroxybenzoate (C12458, C12H14O3)
* 3-Amino-4,7-dihydroxy-8-chlorocoumarin (C12469, C9H6ClNO4)
* Chlorobiocic acid (C12471, C21H18ClNO6)

## Substrate-product pairs
* 3-Dimethylallyl-4-hydroxybenzoate / Chlorobiocic acid (RC00162)
* 3-Amino-4,7-dihydroxy-8-chlorocoumarin / Chlorobiocic acid (RC00416)

## Pathways
* Novobiocin biosynthesis (map00401)
* Biosynthesis of secondary metabolites (map01110)

## Orthologs
* 8-demethylnovobiocic acid synthase (novL, cloL, K12709)

## Comment
* ligase, CloL
